Organism: Cereibacter sphaeroides (strain ATCC 17029 / ATH 2.4.9) (Rhodobacter sphaeroides)

Sub-pathway: D-glyceraldehyde 3-phosphate and glycerone phosphate from D-glucose
Step 2 of 4: Glucose-6-phosphate isomerase, gene pgi (Rsph17029_1394), UniProt A3PJI8, EC 5.3.1.9
  alpha-D-glucose 6-phosphate = beta-D-fructose 6-phosphate [RHEA:11816]
  Location: Cytoplasm
  Function: Catalyzes the reversible isomerization of glucose-6-phosphate to fructose-6-phosphate.
  Evidence for the pathway: by sequence model

Sub-pathway: pyruvate from D-glyceraldehyde 3-phosphate
Step 2 of 5: Phosphoglycerate kinase, gene pgk (Rsph17029_1152), UniProt A3PIU6, EC 2.7.2.3
  (2R)-3-phosphoglycerate + ATP = (2R)-3-phospho-glyceroyl phosphate + ADP [RHEA:14801]
  Location: Cytoplasm
  Evidence for the pathway: by sequence model
Step 3 of 5: 2,3-bisphosphoglycerate-independent phosphoglycerate mutase, gene gpmI (Rsph17029_2593), UniProt A3PMX9, EC 5.4.2.12
  (2R)-2-phosphoglycerate = (2R)-3-phosphoglycerate [RHEA:15901]
  Cofactors: Mn(2+)
  Function: Catalyzes the interconversion of 2-phosphoglycerate and 3-phosphoglycerate.
  Evidence for the pathway: by sequence model
Step 4 of 5: Enolase, gene eno (Rsph17029_1159), UniProt A3PIV3, EC 4.2.1.11
  (2R)-2-phosphoglycerate = phosphoenolpyruvate + H2O [RHEA:10164]
  Cofactors: Mg(2+)
  Location: Cytoplasm. Secreted. Cell surface
  Evidence for the pathway: by sequence model

Pathway: glycolysis (carbohydrate degradation) in Cereibacter sphaeroides (strain ATCC 17029 / ATH 2.4.9) (Rhodobacter sphaeroides).
